MNXR146397: S-sulfo-L-cysteine sulfite lyase

Reaction: glutathione disulfide (MNXM1371191) + sulfite (MNXM726339) + L-cysteine (MNXM738068) = 2 glutathione (MNXM490899) + S-sulfocysteine (MNXM732926)
Not balanced or not checked.
Compounds:
- glutathione disulfide (MNXM1371191; chebi:58297), C20H30N6O12S2, charge -2, SMILES [NH3+][C@@H](CCC(=O)N[C@@H](CSSC[C@H](NC(=O)CC[C@H]([NH3+])C(=O)[O-])C(=O)NCC(=O)[O-])C(=O)NCC(=O)[O-])C(=O)[O-]
- sulfite (MNXM726339; chebi:17359), O3S, charge -2, SMILES O=S([O-])[O-]
- L-cysteine (MNXM738068; chebi:35235), C3H7NO2S, charge 0, SMILES [NH3+][C@@H](CS)C(=O)[O-]
- glutathione (MNXM490899; chebi:57925), C10H16N3O6S, charge -1, SMILES [NH3+][C@@H](CCC(=O)N[C@@H](CS)C(=O)NCC(=O)[O-])C(=O)[O-]
- S-sulfocysteine (MNXM732926; seedM:cpd03456)

The same reaction in each source database:
- ModelSEED rxn12682 (S-sulfo-L-cysteine sulfite lyase; SCYSSL): 2 GSH + S-sulfocysteine = Sulfite + L-Cysteine + Oxidized glutathione
